Impact of tumor metabolic reprogramming on TKI drug resistance
Protein tyrosine kinase inhibitor resistance in malignant tumors: molecular mechanisms and future perspective. Yang Yang, et al. Signal Transduct Target Ther. 2022;7:329. PMC9482625, F4

Under the pressure of TKI treatment, tumor cells undergo metabolic reprogramming to adapt to the altered environment caused by TKI, but the metabolic reprogramming of tumor cells is not the same in different contexts. Some drug-resistant cells mostly exhibit elevated activity of enzymes related to the glycolytic pathway to enhance glycolysis, and the Warburg effect also tends to be enhanced, leading to increased lactate production, which can stimulate CAFs to secrete HGF and activate MET on cancer cells. In addition, serine metabolism, the pentosephosphate pathway, and glutamine metabolism in tumor cells are also reprogrammed. The intermediates of these pathways can enter the tricarboxylic acid cycle to assist lipid and protein synthesis and promote cell survival, and some antioxidant substances, such as GSH and NADPH, produced midway can also reduce ROS levels to avoid cell death. The reprogramming of lipid metabolism can promote cell survival and resist cell death by affecting multiple processes, such as lipid composition of cell membranes, intracellular signaling, and sensitivity to oxidative stress, leading to TKI resistance

Text mining of the figure suggests these Homo sapiens genes: PKM, PHGDH, HGF, PTEN, FH, SLC1A5, EGFR, SP1, CD36, FASN
Text mining of the figure suggests these Mus musculus genes: Hk, Pkm, Caf, Phgdh, Hgf, Pten, fh, Slc1a5, Egfr, Sp1, Cd36, Fasn
